MNXR143255: reaction in the MetaNetX namespace

Reaction: NADH + Ubiquinone = NAD(+) + Ubiquinol
Not balanced or not checked.

The same reaction in each source database:
- BiGG NADH2r: Nicotinamide adenine dinucleotide + Ubiquinol = H+ + Nicotinamide adenine dinucleotide - reduced + Ubiquinone
